Left side:
- a globoside Gb4Cer [N-acetyl-β-D-galactosaminyl-(1→3)-α-D-galactosyl-(1→4)-β-D-galactosyl-(1→4)-β-D-glucosyl-(1↔1')-ceramide]: CHEBI:88167; formula C30H50N2O23R2, charge 0; SMILES *C(=O)N[C@@H](CO[C@@H]1O[C@H](CO)[C@@H](O[C@@H]2O[C@H](CO)[C@H](O[C@H]3O[C@H](CO)[C@H](O)[C@H](O[C@@H]4O[C@H](CO)[C@H](O)[C@H](O)[C@H]4NC(C)=O)[C@H]3O)[C@H](O)[C@H]2O)[C@H](O)[C@H]1O)[C@@H](*)O
- UDP-alpha-D-galactose [UDP-α-D-galactose(2−)]: CHEBI:66914; formula C15H22N2O17P2, charge -2; SMILES O=c1ccn([C@@H]2O[C@H](COP(=O)([O-])OP(=O)([O-])O[C@H]3O[C@H](CO)[C@H](O)[C@H](O)[C@H]3O)[C@@H](O)[C@H]2O)c(=O)[nH]1
Right side:
- a globoside NOR1 [α-D-galactosyl-(1→4)-N-acetyl-β-D-galactosaminyl-(1→3)-α-D-galactosyl-(1→4)-β-D-galactosyl-(1→4)-β-D-glucosyl-(1↔1')-Ceramide]: CHEBI:140614; formula C36H60N2O28R2, charge 0; SMILES [1*][C@@H](O)[C@H](CO[C@@H]1O[C@H](CO)[C@@H](O[C@@H]2O[C@H](CO)[C@H](O[C@H]3O[C@H](CO)[C@H](O)[C@H](O[C@@H]4O[C@H](CO)[C@H](O[C@H]5O[C@H](CO)[C@H](O)[C@H](O)[C@H]5O)[C@H](O)[C@H]4NC(C)=O)[C@H]3O)[C@H](O)[C@H]2O)[C@H](O)[C@H]1O)NC([2*])=O
- UDP [UDP(3−)]: CHEBI:58223; formula C9H11N2O12P2, charge -3; SMILES O=c1ccn([C@@H]2O[C@H](COP(=O)([O-])OP(=O)([O-])[O-])[C@@H](O)[C@H]2O)c(=O)[nH]1
- H(+) [hydron]: CHEBI:15378; formula H, charge 1; SMILES [H+]
Reaction SMILES (left to right): *C(=O)N[C@@H](CO[C@@H]1O[C@H](CO)[C@@H](O[C@@H]2O[C@H](CO)[C@H](O[C@H]3O[C@H](CO)[C@H](O)[C@H](O[C@@H]4O[C@H](CO)[C@H](O)[C@H](O)[C@H]4NC(C)=O)[C@H]3O)[C@H](O)[C@H]2O)[C@H](O)[C@H]1O)[C@@H](*)O.O=C1C=CN([C@@H]2O[C@H](COP(=O)([O-])OP(=O)([O-])O[C@H]3O[C@H](CO)[C@H](O)[C@H](O)[C@H]3O)[C@@H](O)[C@H]2O)C(=O)N1>>[1*][C@@H](O)[C@H](CO[C@@H]1O[C@H](CO)[C@@H](O[C@@H]2O[C@H](CO)[C@H](O[C@H]3O[C@H](CO)[C@H](O)[C@H](O[C@@H]4O[C@H](CO)[C@H](O[C@H]5O[C@H](CO)[C@H](O)[C@H](O)[C@H]5O)[C@H](O)[C@H]4NC(C)=O)[C@H]3O)[C@H](O)[C@H]2O)[C@H](O)[C@H]1O)NC([2*])=O.O=C1C=CN([C@@H]2O[C@H](COP(=O)([O-])OP(=O)([O-])[O-])[C@@H](O)[C@H]2O)C(=O)N1.[H+]
Status: approved, chemically balanced.

Enzymes curated in Swiss-Prot (1 proteins, 1 organisms):
- Homo sapiens (Human): A4GALT, Lactosylceramide 4-alpha-galactosyltransferase (Q9NPC4; physiological direction left-to-right; experimental; PMID:26773500, PMID:22965229)

Literature: PMID:26773500, PMID:27538840

These participants make up RHEA:56184: a globoside Gb4Cer + UDP-alpha-D-galactose = a globoside NOR1 + UDP + H(+)
Cross-references: KEGG R11376
General form of 1 reaction(s):
- a globoside Gb4Cer (d18:1(4E)) + UDP-alpha-D-galactose = a globoside NOR1 (d18:1(4E)) + UDP + H(+) (RHEA:48284)
